MNXR153500: Fatty-Acid-Ligase-AMP--mycolic-acid

Reaction: Cyclopropanated alpha meroacid AMP (2 cyclopropane rings) + ACP = AMP + Cyclopropanated alpha meroacid ACP (2 cyclopropane rings)
Not balanced or not checked.

The same reaction in each source database:
- ModelSEED rxn10654 (Fatty-Acid-Ligase-AMP--mycolic-acid; FAMPL1; Fatty Acid Ligase AMP (mycolic acid)): AMP + H+ + cyclopropanated alpha meroacid ACP (2 cyclopropane rings) = ACP + cyclopropanated alpha meroacid AMP (2 cyclopropane rings)
